Organism: Homo sapiens

Regulation collected from pathway and interaction resources:
- MYC (Myc proto-oncogene protein) activates [this gene product] [SPIKE; PMID 17093053]
- AR (Androgen receptor) regulates transcription of [this gene product] [HTRIdb; PMID 20610535]
- ATF4 (Cyclic AMP-dependent transcription factor ATF-4) induces transcription of [this gene product] [SIGNOR; PMID 33384352]
- CREB1 (Cyclic AMP-responsive element-binding protein 1) induces transcription of [this gene product] [IntAct; PMID 24315104]
- E2F4 (Transcription factor E2F4) regulates transcription of [this gene product] [HTRIdb; PMID 17531812]
- NCOR1 (Nuclear receptor corepressor 1) induces transcription of [this gene product] [IntAct; PMID 24315104]
- QRICH1 (Transcriptional regulator QRICH1) induces transcription of [this gene product] [SIGNOR; PMID 33384352]

Intercellular roles and location: intracellular

Target: WARS2
Identifier: Q9UGM6
Protein name: Tryptophan--tRNA ligase, mitochondrial